SynGO synapse annotation of Nwd2
GO-CAM causal activity model. Organism: Mus musculus.
Rationale: Figure 1: Nwd2 was detected in proximity labeling of synapsin using BioID. Figure 2: Cultured hippocampal neurons were infected on DIV0 with AAVs containing the candidate sgRNA and a 2x-HA-V5-Myc HiUGE donor in the corresponding open reading frame. Confocal imaging showed Nwd2 co-localized with synapsin 1, but the resolution is too low to discern localization to the pre/post-synapse.. Experimental description: M&M: "Twenty-three candidate genes were selected from the Synapsin iBioID proteome that had not previously been shown to localize to presynaptic terminals. These encoded for mostly actin regulators and two proteins of unknown function (see Figure 2-source data 1). Known protein isoforms, domains, binding regions, and localization signals were carefully assessed to minimize disruptions to protein function or localization by the insertion of a tag, and genes were generally tagged as close to the stop codon as reasonable. Mouse exon sequences were retrieved from the Ensembl genome browser (http://useast.ensembl.org) (Zerbino et al., 2018), and PAM sites (NGG) in these regions were identified using the CRISPOR guide RNA selection tool (http://crispor.tefor.net) (Haeussler et al., 2016). Target sequences were chosen for each gene based on specificity, predicted efficiency, and proximity to the stop codon."
Gene products: Nwd2

Annotated activities:
1. activity of Nwd2 [cell fractionation, cell-based assay, confocal microscopy, knockout, mass spectrometry: PMID 34269176]
   occurs in: synapse (part of hippocampal formation) [PMID 34269176]